neurolysin
KEGG ortholog K01393
Symbol: NLN
EC: 3.4.24.16

Pathways:
Renin-angiotensin system (map04614)

Functional classification:
KEGG Orthology (KO) > Brite Hierarchies > Protein families: metabolism > Peptidases and inhibitors
Enzymes > 3. Hydrolases > 3.4  Acting on peptide bonds (peptidases) > 3.4.24  Metalloendopeptidases > 3.4.24.16  neurolysin
Peptidases and inhibitors > Metallo peptidases > Family M3

Genes in model organisms:
Homo sapiens (human): NLN
Mus musculus (house mouse): Nln
Rattus norvegicus (rat): Nln
Danio rerio (zebrafish): nln

References:
Dauch P et al. Molecular cloning and expression of rat brain endopeptidase 3.4.24.16. J Biol Chem 270:27266-71 (1995) PMID:7592986
Vincent B et al. Purification and characterization of human endopeptidase 3.4.24.16. Comparison with the porcine counterpart indicates a unique cleavage site on neurotensin. Brain Res 709:51-8 (1996) PMID:8869556
